# hsa-miR-211-5p

Organism: Homo sapiens
Source: DIANA-TarBase

Experimentally supported targets (59):
SOD2, BRD9, TPP1, HSP90AA1, WEE1, PTPN1, ZNF827, RAPH1, EEF2, RPL24, FBN2, TUSC3, CDC50A, POSTN, RANBP2, DENND5A, WDR48, ANLN, CXCL3, UBE2I, ZNF451, TNRC6B, SAT1, PTTG1IP, NFAT5,
FNDC3B, SENP1, TPT1, RASSF3, TIMP2, UBXN4, FLI1, HLA-E, SSRP1, PDE4DIP, RIF1, NTN4, SLC38A1, SMC3, LARP1, CCND1, PLP2, PTGR1, MCL1, MAP3K5, AHNAK, GBE1, BAG3, TCP1, COL3A1,
CORO1C, SYVN1, SEC61A1, GTPBP2, QSER1, IL6ST, UBE2Z, HERPUD1, GREM1
